Phenylpropanoid biosynthesis (KEGG pathway; reactions matched in BKMS-react)

1. cinnamaldehyde + CoA + NADP+ = cinnamoyl-CoA + NADPH + H+
   enzyme: cinnamoyl-CoA reductase (EC 1.2.1.44) [Arabidopsis thaliana CCR1, CCR2]
   note: natural substrates
   ids: KEGG R02506; MetaCyc CINNAMOYL-COA-REDUCTASE-RXN; BRENDA BR29404
2. L-phenylalanine = trans-cinnamate + NH3
   enzyme: aspartate ammonia-lyase (EC 4.3.1.1) [Escherichia coli K-12 aspA; Bacillus subtilis subsp. subtilis str. 168 ansB]; tyrosine ammonia-lyase (EC 4.3.1.23); phenylalanine ammonia-lyase (EC 4.3.1.24) [Arabidopsis thaliana PAL1, PAL2, PAL3, PAL4]; phenylalanine/tyrosine ammonia-lyase (EC 4.3.1.25); L-tryptophan ammonia lyase (EC 4.3.1.31)
   note: natural substrates
   ids: KEGG R00697; MetaCyc PHENYLALANINE-AMMONIA-LYASE-RXN; SABIO-RK 1076; BRENDA BR3427
3. coniferyl alcohol + NADP+ = coniferyl aldehyde + NADPH + H+
   enzyme: coniferyl-alcohol dehydrogenase (EC 1.1.1.194); cinnamyl-alcohol dehydrogenase (EC 1.1.1.195) [Arabidopsis thaliana CAD1, CAD2, CAD3, CAD4, CAD5, CAD6, CAD7, CAD8, CAD9]; alcohol dehydrogenase (NADP+) (EC 1.1.1.2) [Homo sapiens AKR1A1, AKR7A3; Mus musculus Akr1a1; Saccharomyces cerevisiae S288C ADH6, ADH7, YPR1; Escherichia coli K-12 ahr, dkgA, dkgB, gpr, yahK, yeaE, yqhD]; aryl-alcohol dehydrogenase (EC 1.1.1.90) [Homo sapiens ADH1B, ADH1C]; aryl-alcohol dehydrogenase (NADP+) (EC 1.1.1.91)
   note: natural substrates
   ids: KEGG R02593; MetaCyc RXN-2602; SABIO-RK 2499; BRENDA BR36707
4. UDP-glucose + coniferyl alcohol = UDP + coniferin
   enzyme: coniferyl-alcohol glucosyltransferase (EC 2.4.1.111) [Arabidopsis thaliana UGT72E2, UGT72E3]
   note: natural substrates
   ids: KEGG R02594; MetaCyc 2.4.1.111-RXN; SABIO-RK 2500; BRENDA BR44141
5. Coniferyl alcohol <=> Guaiacyl lignin
   enzyme: catalase-peroxidase (EC 1.11.1.21) [Escherichia coli K-12 katG]; peroxidase (EC 1.11.1.7) [Homo sapiens EPX, LPO; Mus musculus Epx, Lpo; Arabidopsis thaliana PER10, PER11, PER12, PER13, PER14, PER15, PER16, PER17, PER18, PER19, PER1, PER20]
   note: oxidative polymerization (see R03919 R04007 R07443); natural substrates, generic
   ids: KEGG R02596
6. Coniferyl alcohol + NADPH + H+ + Oxygen <=> 5-Hydroxyconiferyl alcohol + NADP+ + H2O
   enzyme:  (EC 1.14.13)
   note: ferulate 5-hydroxylase; natural substrates
   ids: KEGG R06573
7. 3,4-dihydroxy-trans-cinnamate + O2 = 3-(2-carboxyethenyl)-cis,cis-muconate
   enzyme: caffeate 3,4-dioxygenase (EC 1.13.11.22)
   note: natural substrates
   ids: KEGG R03365; MetaCyc CAFFEATE-34-DIOXYGENASE-RXN; BRENDA BR40483
8. S-adenosyl-L-methionine + 3,4-dihydroxy-trans-cinnamate = S-adenosyl-L-homocysteine + 3-methoxy-4-hydroxy-trans-cinnamate
   enzyme: caffeate O-methyltransferase (EC 2.1.1.68) [Arabidopsis thaliana OMT1]; caffeoyl-CoA O-methyltransferase (EC 2.1.1.104) [Arabidopsis thaliana At1g67980, At4g26220, CCOAOMT1]
   note: natural substrates
   ids: KEGG R03366; MetaCyc RXN-1104; SABIO-RK 14976; BRENDA BR43911
9. S-adenosyl-L-methionine + caffeoyl-CoA = S-adenosyl-L-homocysteine + feruloyl-CoA
   enzyme: caffeoyl-CoA O-methyltransferase (EC 2.1.1.104) [Arabidopsis thaliana At1g67980, At4g26220, CCOAOMT1]; tricin synthase (EC 2.1.1.175)
   note: natural substrates
   ids: KEGG R01942; MetaCyc CAFFEOYL-COA-O-METHYLTRANSFERASE-RXN; SABIO-RK 1995; BRENDA BR43863
10. S-adenosyl-L-methionine + isoeugenol = S-adenosyl-L-homocysteine + isomethyleugenol
   enzyme: (iso)eugenol O-methyltransferase (EC 2.1.1.146); trans-anol O-methyltransferase (EC 2.1.1.279)
   note: natural substrates
   ids: KEGG R07240; MetaCyc 2.1.1.146-RXN; SABIO-RK 9049; BRENDA BR43877
11. S-adenosyl-L-methionine + 5-hydroxyferulic acid = S-adenosyl-L-homocysteine + sinapic acid
   enzyme: caffeoyl-CoA O-methyltransferase (EC 2.1.1.104) [Arabidopsis thaliana At1g67980, At4g26220, CCOAOMT1]; tricetin 3',4',5'-O-trimethyltransferase (EC 2.1.1.169); flavone 3'-O-methyltransferase (EC 2.1.1.42) [Arabidopsis thaliana OMT1]; caffeate O-methyltransferase (EC 2.1.1.68) [Arabidopsis thaliana OMT1]
   note: natural substrates
   ids: KEGG R02379; MetaCyc RXN-3422; SABIO-RK 2323; BRENDA BS319577
12. S-adenosyl-L-methionine + 5-hydroxyconiferaldehyde = S-adenosyl-L-homocysteine + sinapaldehyde
   enzyme: caffeate O-methyltransferase (EC 2.1.1.68) [Arabidopsis thaliana OMT1]; caffeoyl-CoA O-methyltransferase (EC 2.1.1.104) [Arabidopsis thaliana At1g67980, At4g26220, CCOAOMT1]
   note: caffeic acid O-methyltransferase; natural substrates
   ids: KEGG R06576; MetaCyc RXN-1143; SABIO-RK 6151; BRENDA BS319578
13. S-adenosyl-L-methionine + 5-hydroxy-feruloyl-CoA = S-adenosyl-L-homocysteine + sinapoyl-CoA
   enzyme: caffeoyl-CoA O-methyltransferase (EC 2.1.1.104) [Arabidopsis thaliana At1g67980, At4g26220, CCOAOMT1]; no enzyme assigned
   note: caffeoyl-CoA 3-O-methyltransferase; natural substrates
   ids: KEGG R06578; MetaCyc RXN-1123; SABIO-RK 6153; BRENDA BS407330
14. S-adenosyl-L-methionine + caffeoyl aldehyde = S-adenosyl-L-homocysteine + coniferyl aldehyde
   enzyme: caffeate O-methyltransferase (EC 2.1.1.68) [Arabidopsis thaliana OMT1]; caffeoyl-CoA O-methyltransferase (EC 2.1.1.104) [Arabidopsis thaliana At1g67980, At4g26220, CCOAOMT1]
   note: caffeic acid O-methyltranseferase; natural substrates
   ids: KEGG R06574; SABIO-RK 6149; BRENDA BS319847
15. S-adenosyl-L-methionine + caffeoyl alcohol = S-adenosyl-L-homocysteine + 4-[(1E)-3-hydroxyprop-1-en-1-yl]-2-methoxyphenol
   enzyme: caffeoyl-CoA O-methyltransferase (EC 2.1.1.104) [Arabidopsis thaliana At1g67980, At4g26220, CCOAOMT1]; caffeate O-methyltransferase (EC 2.1.1.68) [Arabidopsis thaliana OMT1]
   note: caffeic acid O-methyltransferase; natural substrates
   ids: KEGG R06575; SABIO-RK 6150; BRENDA BS319849
16. 5-Hydroxyconiferyl alcohol + S-Adenosyl-L-methionine <=> Sinapyl alcohol + S-Adenosyl-L-homocysteine
   enzyme: caffeate O-methyltransferase (EC 2.1.1.68) [Arabidopsis thaliana OMT1]
   note: caffeic acid O-methyltransferase; natural substrates
   ids: KEGG R06577; SABIO-RK 6152
17. N1,N5,N10-Tri(hydroxyferuloyl) spermidine + S-Adenosyl-L-methionine <=> N1,N5-Di(hydroxyferuloyl)-N10-sinapoyl spermidine + S-Adenosyl-L-homocysteine
   enzyme:  (EC 2.1.1)
   note: natural substrates
   ids: KEGG R08987
18. 4-coumaroyl-CoA + shikimate = CoA + 4-coumaroylshikimate
   enzyme: shikimate O-hydroxycinnamoyltransferase (EC 2.3.1.133) [Arabidopsis thaliana HST]; rosmarinate synthase (EC 2.3.1.140); quinate O-hydroxycinnamoyltransferase (EC 2.3.1.99)
   note: natural substrates
   ids: KEGG R02416; MetaCyc 2.3.1.133-RXN; SABIO-RK 2354; BRENDA BR43994
19. caffeoyl-CoA + shikimate = CoA + 5-O-caffeoylshikimate
   enzyme:  (EC 2.3.1); shikimate O-hydroxycinnamoyltransferase (EC 2.3.1.133) [Arabidopsis thaliana HST]; quinate O-hydroxycinnamoyltransferase (EC 2.3.1.99)
   note: natural substrates
   ids: KEGG R07433; MetaCyc RXN-2621; SABIO-RK 15620; BRENDA BS320440
20. 1-O-sinapoyl-beta-D-glucose + (S)-malate = D-glucose + sinapoyl-(S)-malate
   enzyme: sinapoylglucose-malate O-sinapoyltransferase (EC 2.3.1.92) [Arabidopsis thaliana SCPL8]
   note: natural substrates
   ids: KEGG R03323; MetaCyc 2.3.1.92-RXN; BRENDA BR44095
21. UDP-glucose + sinapyl alcohol = UDP + syringin
   enzyme: coniferyl-alcohol glucosyltransferase (EC 2.4.1.111) [Arabidopsis thaliana UGT72E2, UGT72E3]
   note: natural substrates
   ids: KEGG R03605; MetaCyc RXN-90; SABIO-RK 3388; BRENDA BS321979
22. UDP-glucose + 4-Coumaryl alcohol <=> UDP + 4-Hydroxycinnamyl alcohol 4-D-glucoside
   enzyme: coniferyl-alcohol glucosyltransferase (EC 2.4.1.111) [Arabidopsis thaliana UGT72E2, UGT72E3]
   note: natural substrates
   ids: KEGG R04005
23. UDP-alpha-D-glucose + sinapate = UDP + 1-O-sinapoyl-beta-D-glucose
   enzyme: alcohol O-cinnamoyltransferase (EC 2.3.1.152); sinapate 1-glucosyltransferase (EC 2.4.1.120) [Arabidopsis thaliana UGT84A1, UGT84A2, UGT84A3, UGT84A4]; hydroxycinnamate 4-beta-glucosyltransferase (EC 2.4.1.126) [Arabidopsis thaliana UGT72E2, UGT72E3]; gallate 1-beta-glucosyltransferase (EC 2.4.1.136); cinnamate beta-D-glucosyltransferase (EC 2.4.1.177) [Arabidopsis thaliana UGT84A1, UGT84A3, UGT84A4]; flavone 7-O-beta-glucosyltransferase (EC 2.4.1.81)
   note: ec 2.4.1.120 forms only glucose esters   ec 2.4.1.126 forms a mixture of glucose esters and 4-glucosides (see R08533); natural substrates
   ids: KEGG R02380; MetaCyc SINAPATE-1-GLUCOSYLTRANSFERASE-RXN; BRENDA BR44149
24. L-tyrosine = trans-p-hydroxycinnamate + NH3
   enzyme: tyrosine ammonia-lyase (EC 4.3.1.23); phenylalanine ammonia-lyase (EC 4.3.1.24) [Arabidopsis thaliana PAL1, PAL2, PAL3, PAL4]; phenylalanine/tyrosine ammonia-lyase (EC 4.3.1.25); tyrosine 2,3-aminomutase (EC 5.4.3.6)
   note: natural substrates
   ids: KEGG R00737; MetaCyc RXN-9697; SABIO-RK 1100; BRENDA BR48920
25. 4-coumarate = 4-vinylphenol + CO2
   enzyme: phenacrylate decarboxylase (EC 4.1.1.102) [Saccharomyces cerevisiae S288C FDC1; Bacillus subtilis subsp. subtilis str. 168 padC]; no enzyme assigned
   note: natural substrates
   ids: KEGG R02952; MetaCyc RXN-802; SABIO-RK 2808; BRENDA BR51532
26. ATP + 4-coumarate + CoA = AMP + diphosphate + 4-coumaroyl-CoA
   enzyme: 4-coumarate-CoA ligase (EC 6.2.1.12) [Arabidopsis thaliana 4CL1, 4CL2, 4CL3, 4CL4, 4CLL1, 4CLL2, 4CLL3, 4CLL6, 4CLL8]; medium-chain acyl-CoA ligase (EC 6.2.1.2) [Homo sapiens ACSM2A, ACSM2B, ACSF2, ACSL3, ACSL6, ACSM1, ACSM3, ACSM4, ACSM5, ACSM6; Mus musculus Acsf2, Acsl3, Acsl6, Acsm1, Acsm2, Acsm3, Acsm4, Acsm5; Arabidopsis thaliana AAE11, AAE7]; phenylacetate-CoA ligase (EC 6.2.1.30) [Escherichia coli K-12 paaK]
   note: natural substrates
   ids: KEGG R01616; MetaCyc 4-COUMARATE--COA-LIGASE-RXN; SABIO-RK 1761; BRENDA BR63
27. 4-Coumarate <=> Caffeate
   enzyme:  (EC 1.14.13)
   note: incomplete reaction; natural substrates
   ids: KEGG R07826
28. p-coumaryl alcohol + NADP+ = p-coumaraldehyde + NADPH
   enzyme: cinnamyl-alcohol dehydrogenase (EC 1.1.1.195) [Arabidopsis thaliana CAD1, CAD2, CAD3, CAD4, CAD5, CAD6, CAD7, CAD8, CAD9]
   note: cinnamyl alcohol dehydrogenase; Acts on |FRAME: CONIFERYL-ALCOHOL|, |FRAME: SINAPYL-ALCOHOL|, |FRAME: COUMARYL-ALCOHOL| and |FRAME: CINNAMYL-ALC| (cf. |FRAME: RXN-2602 "EC 1.1.1.194 coniferyl-alcohol dehydrogenase"|).; natural substrates
   ids: KEGG R07437; MetaCyc RXN-1102; SABIO-RK 3739; BRENDA BS230433,BS426143
29. ATP + 5-hydroxyferulate + CoA = AMP + diphosphate + 5-hydroxyferuloyl-CoA
   enzyme: 4-coumarate-CoA ligase (EC 6.2.1.12) [Arabidopsis thaliana 4CL1, 4CL2, 4CL3, 4CL4, 4CLL1, 4CLL2, 4CLL3, 4CLL6, 4CLL8]
   note: 4-Coumarate: CoA ligase; natural substrates
   ids: KEGG R06583; MetaCyc RXN-1122; SABIO-RK 6158; BRENDA BS32
30. 4-coumaroyl-CoA + quinate = CoA + 4-coumaroylquinate
   enzyme: shikimate O-hydroxycinnamoyltransferase (EC 2.3.1.133) [Arabidopsis thaliana HST]; quinate O-hydroxycinnamoyltransferase (EC 2.3.1.99)
   note: natural substrates
   ids: KEGG R07432; MetaCyc RXN-2601; SABIO-RK 15622; BRENDA BS320439
31. caffeoyl-CoA + quinate = CoA + 5-O-caffeoylquinate
   enzyme:  (EC 2.3.1); shikimate O-hydroxycinnamoyltransferase (EC 2.3.1.133) [Arabidopsis thaliana HST]; quinate O-hydroxycinnamoyltransferase (EC 2.3.1.99)
   note: natural substrates
   ids: KEGG R01945; MetaCyc RXN-2622; SABIO-RK 1998; BRENDA BS321558
32. ATP + cinnamate + CoA = AMP + diphosphate + cinnamoyl-CoA
   enzyme:  (EC 6.2.1); 4-coumarate-CoA ligase (EC 6.2.1.12) [Arabidopsis thaliana 4CL1, 4CL2, 4CL3, 4CL4, 4CLL1, 4CLL2, 4CLL3, 4CLL6, 4CLL8]; medium-chain acyl-CoA ligase (EC 6.2.1.2) [Homo sapiens ACSM2A, ACSM2B, ACSF2, ACSL3, ACSL6, ACSM1, ACSM3, ACSM4, ACSM5, ACSM6; Mus musculus Acsf2, Acsl3, Acsl6, Acsm1, Acsm2, Acsm3, Acsm4, Acsm5; Arabidopsis thaliana AAE11, AAE7]; phenylacetate-CoA ligase (EC 6.2.1.30) [Escherichia coli K-12 paaK]
   note: natural substrates
   ids: KEGG R02255; MetaCyc RXN-2001; SABIO-RK 12839,2225; BRENDA BS34
33. trans-cinnamate + [reduced NADPH-hemoprotein reductase] + O2 = 4-hydroxycinnamate + [oxidized NADPH-hemoprotein reductase] + H2O
   enzyme: trans-cinnamate 4-monooxygenase (EC 1.14.14.91) [Arabidopsis thaliana CYP73A5]; benzoate 4-monooxygenase (EC 1.14.14.92)
   note: natural substrates, generic, protein
   ids: KEGG R02253; BRENDA BR33713
34. trans-5-O-(4-coumaroyl)-D-quinate + [reduced NADPH-hemoprotein reductase] + O2 = trans-5-O-caffeoyl-D-quinate + [oxidized NADPH-hemoprotein reductase] + H2O
   enzyme: 5-O-(4-coumaroyl)-D-quinate 3'-monooxygenase (EC 1.14.14.96)
   note: natural substrates, generic, protein
   ids: KEGG R04342; BRENDA BR37109
35. trans-5-O-(4-coumaroyl)shikimate + [reduced NADPH-hemoprotein reductase] + O2 = trans-5-O-caffeoylshikimate + [oxidized NADPH-hemoprotein reductase] + H2O
   enzyme: 5-O-(4-coumaroyl)-D-quinate 3'-monooxygenase (EC 1.14.14.96)
   note: natural substrates, generic, protein
   ids: KEGG R06582; BRENDA BS260915
36. 5-hydroxyconiferyl aldehyde + NADPH = 5-hydroxyconiferyl alcohol + NADP+
   enzyme: cinnamyl-alcohol dehydrogenase (EC 1.1.1.195) [Arabidopsis thaliana CAD1, CAD2, CAD3, CAD4, CAD5, CAD6, CAD7, CAD8, CAD9]
   note: cinnamyl alcohol dehydrogenase; natural substrates
   ids: KEGG R06570; SABIO-RK 6145; BRENDA BS383957
37. caffeyl aldehyde + NADPH = caffeyl alcohol + NADP+
   enzyme: cinnamyl-alcohol dehydrogenase (EC 1.1.1.195) [Arabidopsis thaliana CAD1, CAD2, CAD3, CAD4, CAD5, CAD6, CAD7, CAD8, CAD9]
   note: cinnamyl alcohol dehydrogenase; natural substrates
   ids: KEGG R06571; SABIO-RK 6146; BRENDA BS384401
38. 3 p-Coumaroyl-CoA + Spermidine <=> N1,N5,N10-Tricoumaroyl spermidine + 3 CoA
   enzyme: no enzyme assigned;  (EC 2.3.1.M34)
   note: multi-step reaction; natural substrates, multi-step reaction
   ids: KEGG R08983; MetaCyc RXN-11257
39. Sinapoyl aldehyde + NADP+ + H2O <=> Sinapate + NADPH + H+
   enzyme:  (EC 1.2.1); coniferyl-aldehyde dehydrogenase (EC 1.2.1.68)
   note: see R07441 (NADH); natural substrates
   ids: KEGG R07442; MetaCyc RXN-8014
40. Sinapoyl aldehyde + NAD+ + H2O <=> Sinapate + NADH + H+
   enzyme: coniferyl-aldehyde dehydrogenase (EC 1.2.1.68)
   note: see R07442 (NADP); natural substrates
   ids: KEGG R07441
41. Coniferyl aldehyde + NADPH + H+ + Oxygen <=> 5-Hydroxyconiferaldehyde + NADP+ + H2O
   enzyme:  (EC 1.14.13)
   note: ferulate 5-hydroxylase; natural substrates
   ids: KEGG R06572
42. Ferulate + NADPH + H+ + Oxygen <=> 5-Hydroxyferulic acid + NADP+ + H2O
   enzyme:  (EC 1.14.13)
   note: ferulate 5-hydroxylase; natural substrates
   ids: KEGG R07440
43. Cinnamoyl-CoA + [Reduced NADPH---hemoprotein reductase] + Oxygen <=> p-Coumaroyl-CoA + [Oxidized NADPH---hemoprotein reductase] + H2O
   enzyme: trans-cinnamate 4-monooxygenase (EC 1.14.14.91) [Arabidopsis thaliana CYP73A5]
   note: natural substrates, generic, protein
   ids: KEGG R08815
44. 4-Hydroxycinnamyl aldehyde <=> Caffeic aldehyde
   enzyme:  (EC 1.14.13)
   note: enzyme not yet characterized; natural substrates
   ids: KEGG R06579
45. coniferyl aldehyde + H2O + NADP+ = ferulate + NADPH + H+
   enzyme: coniferyl-aldehyde dehydrogenase (EC 1.2.1.68)
   note: see R05700 (NADH); natural substrates
   ids: KEGG R05701; MetaCyc RXN-1241; BRENDA BR29423
46. coniferyl aldehyde + H2O + NAD+ = ferulate + NADH + H+
   enzyme: vanillin dehydrogenase (EC 1.2.1.67) [Bacillus subtilis subsp. subtilis str. 168 yfmT]; coniferyl-aldehyde dehydrogenase (EC 1.2.1.68)
   note: see R05701 (NADP); natural substrates
   ids: KEGG R05700; MetaCyc RXN-1241_WOP; BRENDA BR29423_WOP
47. coniferin + H2O = D-glucose + coniferol
   enzyme: coniferin beta-glucosidase (EC 3.2.1.126); beta-glucosidase (EC 3.2.1.21) [Homo sapiens GBA3; Escherichia coli K-12 bglX; Arabidopsis thaliana BGLU1, BGLU2, BGLU3, BGLU4, BGLU5, BGLU6, BGLU7, BGLU8, BGLU9, BGLU10, BGLU11, BGLU12]
   note: natural substrates
   ids: KEGG R02595; MetaCyc CONIFERIN-BETA-GLUCOSIDASE-RXN; SABIO-RK 2501; BRENDA BR2702
48. 5-Hydroxyconiferyl alcohol <=> 5-Hydroxy-guaiacyl lignin
   enzyme: catalase-peroxidase (EC 1.11.1.21) [Escherichia coli K-12 katG]; peroxidase (EC 1.11.1.7) [Homo sapiens EPX, LPO; Mus musculus Epx, Lpo; Arabidopsis thaliana PER10, PER11, PER12, PER13, PER14, PER15, PER16, PER17, PER18, PER19, PER1, PER20]
   note: oxidative polymerization (see R02596, R03919, R04007); natural substrates, generic
   ids: KEGG R07443
49. feruloyl-CoA + NADPH = ferulic aldehyde + CoA + NADP+
   enzyme: cinnamoyl-CoA reductase (EC 1.2.1.44) [Arabidopsis thaliana CCR1, CCR2]; coniferyl-aldehyde dehydrogenase (EC 1.2.1.68)
   note: natural substrates
   ids: KEGG R02193; MetaCyc RXN-1106; SABIO-RK 2166; BRENDA BS189226
50. Feruloyl-CoA <=> 5-Hydroxyferuloyl-CoA
   enzyme: no enzyme assigned
   note: natural substrates
   ids: KEGG R06584
51. sinapaldehyde + NADPH + H+ = sinapyl alcohol + NADP+
   enzyme: coniferyl-alcohol dehydrogenase (EC 1.1.1.194); cinnamyl-alcohol dehydrogenase (EC 1.1.1.195) [Arabidopsis thaliana CAD1, CAD2, CAD3, CAD4, CAD5, CAD6, CAD7, CAD8, CAD9]; alcohol dehydrogenase (NADP+) (EC 1.1.1.2) [Homo sapiens AKR1A1, AKR7A3; Mus musculus Akr1a1; Saccharomyces cerevisiae S288C ADH6, ADH7, YPR1; Escherichia coli K-12 ahr, dkgA, dkgB, gpr, yahK, yeaE, yqhD]; aryl-alcohol dehydrogenase (NADP+) (EC 1.1.1.91)
   note: Acts on |FRAME: CONIFERYL-ALCOHOL|, |FRAME: SINAPYL-ALCOHOL|, |FRAME: COUMARYL-ALCOHOL| and |FRAME: CINNAMYL-ALC| (cf. |FRAME: RXN-2602 "EC 1.1.1.194 coniferyl-alcohol dehydrogenase"|).; natural substrates
   ids: KEGG R03918; MetaCyc RXN-1125; SABIO-RK 3663; BRENDA BS187664
52. sinapoyl-CoA + NADPH = sinapic aldehyde + CoA + NADP+
   enzyme: cinnamoyl-CoA reductase (EC 1.2.1.44) [Arabidopsis thaliana CCR1, CCR2]; no enzyme assigned
   note: natural substrates
   ids: KEGG R02220; MetaCyc RXN-1124; SABIO-RK 2192; BRENDA BS189224
53. Sinapyl alcohol <=> Syringyl lignin
   enzyme: catalase-peroxidase (EC 1.11.1.21) [Escherichia coli K-12 katG]; peroxidase (EC 1.11.1.7) [Homo sapiens EPX, LPO; Mus musculus Epx, Lpo; Arabidopsis thaliana PER10, PER11, PER12, PER13, PER14, PER15, PER16, PER17, PER18, PER19, PER1, PER20]
   note: oxidative polymerization (see R02596, R04007, R07443); natural substrates
   ids: KEGG R03919
54. syringin + H2O = D-glucose + sinapyl alcohol
   enzyme: coniferin beta-glucosidase (EC 3.2.1.126); beta-glucosidase (EC 3.2.1.21) [Homo sapiens GBA3; Escherichia coli K-12 bglX; Arabidopsis thaliana BGLU1, BGLU2, BGLU3, BGLU4, BGLU5, BGLU6, BGLU7, BGLU8, BGLU9, BGLU10, BGLU11, BGLU12]
   note: natural substrates
   ids: KEGG R03604; SABIO-RK 3387; BRENDA BS13701
55. 4-Hydroxycinnamyl alcohol 4-D-glucoside + H2O <=> 4-Coumaryl alcohol + D-Glucose
   enzyme: coniferin beta-glucosidase (EC 3.2.1.126); beta-glucosidase (EC 3.2.1.21) [Homo sapiens GBA3; Escherichia coli K-12 bglX; Arabidopsis thaliana BGLU1, BGLU2, BGLU3, BGLU4, BGLU5, BGLU6, BGLU7, BGLU8, BGLU9, BGLU10, BGLU11, BGLU12]
   note: natural substrates
   ids: KEGG R04006; SABIO-RK 3741
56. 1-O-sinapoyl-beta-D-glucose + choline = D-glucose + sinapoylcholine
   enzyme: sinapoylglucose-choline O-sinapoyltransferase (EC 2.3.1.91) [Arabidopsis thaliana SCPL19]
   note: natural substrates
   ids: KEGG R03075; MetaCyc 2.3.1.91-RXN; BRENDA BR44094,BS375549
57. ATP + caffeate + CoA = AMP + diphosphate + caffeoyl-CoA
   enzyme: 4-coumarate-CoA ligase (EC 6.2.1.12) [Arabidopsis thaliana 4CL1, 4CL2, 4CL3, 4CL4, 4CLL1, 4CLL2, 4CLL3, 4CLL6, 4CLL8]
   note: natural substrates
   ids: KEGG R01943; MetaCyc RXN-1126; SABIO-RK 12842,1996; BRENDA BS26
58. caffeate = 3,4-dihydroxystyrene + CO2
   enzyme: phenacrylate decarboxylase (EC 4.1.1.102) [Saccharomyces cerevisiae S288C FDC1; Bacillus subtilis subsp. subtilis str. 168 padC]; no enzyme assigned
   note: natural substrates
   ids: KEGG R03367; MetaCyc RXN-21078; SABIO-RK 12041; BRENDA BS433533
59. 5-hydroxyferuloyl-CoA + NADPH + H+ = 5-hydroxyferulic aldehyde + CoA + NADP+
   enzyme: cinnamoyl-CoA reductase (EC 1.2.1.44) [Arabidopsis thaliana CCR1, CCR2]
   note: cinnamoyl-CoA reductase; natural substrates
   ids: KEGG R06569; SABIO-RK 6144; BRENDA BS189227
60. N1,N5,N10-Tricoumaroyl spermidine <=> N1,N5,N10-Tricaffeoyl spermidine
   enzyme:  (EC 1.14.13)
   note: incomplete reaction; natural substrates
   ids: KEGG R08984
61. ATP + sinapate + CoA = AMP + diphosphate + sinapoyl-CoA
   enzyme: 4-coumarate-CoA ligase (EC 6.2.1.12) [Arabidopsis thaliana 4CL1, 4CL2, 4CL3, 4CL4, 4CLL1, 4CLL2, 4CLL3, 4CLL6, 4CLL8]
   note: natural substrates
   ids: KEGG R02221; MetaCyc RXN-10919; SABIO-RK 2193; BRENDA BS368951
62. p-coumaroyl-CoA + NADPH = p-coumaric aldehyde + CoA + NADP+
   enzyme: cinnamoyl-CoA reductase (EC 1.2.1.44) [Arabidopsis thaliana CCR1, CCR2]
   note: natural substrates
   ids: KEGG R01615; MetaCyc RXN-1101; SABIO-RK 1760; BRENDA BS189225,BS388396
63. p-Coumaroyl-CoA <=> Caffeoyl-CoA
   enzyme:  (EC 1.14.13)
   note: p-coumarate 3-hydroxylase; natural substrates
   ids: KEGG R07436
64. ATP + ferulate + CoA = AMP + diphosphate + feruloyl-CoA
   enzyme: 4-coumarate-CoA ligase (EC 6.2.1.12) [Arabidopsis thaliana 4CL1, 4CL2, 4CL3, 4CL4, 4CLL1, 4CLL2, 4CLL3, 4CLL6, 4CLL8]; trans-feruloyl-CoA synthase (EC 6.2.1.34) [Arabidopsis thaliana 4CL1, 4CL3, 4CL4]
   note: natural substrates
   ids: KEGG R02194; MetaCyc 6.2.1.34-RXN; SABIO-RK 2167; BRENDA BS27
65. 4-Coumaryl alcohol <=> p-Hydroxyphenyl lignin
   enzyme: catalase-peroxidase (EC 1.11.1.21) [Escherichia coli K-12 katG]; peroxidase (EC 1.11.1.7) [Homo sapiens EPX, LPO; Mus musculus Epx, Lpo; Arabidopsis thaliana PER10, PER11, PER12, PER13, PER14, PER15, PER16, PER17, PER18, PER19, PER1, PER20]
   note: oxidative polymerization (see R02596, R03919, R07443); natural substrates
   ids: KEGG R04007
66. 4-Coumaryl alcohol <=> Caffeyl alcohol
   enzyme: no enzyme assigned
   note: enzyme not yet characterized; natural substrates
   ids: KEGG R06580
67. sinapoylcholine + H2O = sinapate + choline
   enzyme: sinapine esterase (EC 3.1.1.49)
   note: natural substrates
   ids: KEGG R02381; MetaCyc SINAPINE-ESTERASE-RXN; BRENDA BR10667
68. caffeoyl-CoA + NADPH = caffeic aldehyde + CoA + NADP+
   enzyme: cinnamoyl-CoA reductase (EC 1.2.1.44) [Arabidopsis thaliana CCR1, CCR2]
   note: natural substrates
   ids: KEGG R01941; SABIO-RK 1994; BRENDA BS189228
69. N1,N5,N10-Tricaffeoyl spermidine <=> N1,N5,N10-Triferuloyl spermidine
   enzyme:  (EC 2.1.1)
   note: incomplete reaction; natural substrates
   ids: KEGG R08985
70. N1,N5,N10-Triferuloyl spermidine <=> N1,N5,N10-Tri(hydroxyferuloyl) spermidine
   enzyme:  (EC 1.14.13)
   note: incomplete reaction; natural substrates
   ids: KEGG R08986
Gene names in square brackets are Swiss-Prot proteins with that EC number.